Regulon: HrcA regulon
Species: Kytococcus sedentarius DSM 20547
Database: RegPrecise 3
Biological process: Heat shock response
Effector: Heat shock
Regulator family: HrcA
Regulator locus tag: Ksed_11690
Regulog: HrcA - Micrococcineae
Regulator type: Transcription factor
Regulation mode: repressor
Size: 6 genes in 3 operons
Method: comparative genomics reconstruction; positions are relative to the first gene's start codon

Regulated operons:
- groL2. Site: TTGGCACTCGGCGGCTCCGAGTGACAG at -217 (score 6.1). Genes: groL2 (Ksed_21770): Heat shock protein 60 family chaperone GroEL.
- groS-groL. Sites: CTGGCACTCGAGTTGACCGAGTGCCAG at -183 (score 6.2); TTGGCACTCAGCGTCGTCGGGTGCCAG at -136 (score 6.1). Genes: groS (Ksed_07560): Heat shock protein 60 family co-chaperone GroES; groL (Ksed_07570): Heat shock protein 60 family chaperone GroEL.
- hrcA-dnaJ-rsmE. Site: CTGGCACTTGACGTCCCCGAGTGCCAG at -75 (score 5.9). Genes: hrcA (Ksed_11690): Heat shock response transcriptional regulator HrcA, HrcA family; dnaJ (Ksed_11700): Chaperone protein DnaJ; rsmE (Ksed_11710): 16S ribosomal RNA methyltransferase.
